ManR regulon
Bacillus subtilis subsp. subtilis str. 168, RegPrecise 3

Biological process: Mannose utilization
Effector: ManP, mannose-specific enzyme IIBCA PTS component; HPr, phosphocarrier protein
Regulator family: BglG
Regulator locus tag: BSU12000
Regulog: ManR - Bacillales
Regulator type: Transcription factor
Regulation mode: activator
Size: 3 genes in 2 operons
Method: comparative genomics reconstruction; positions are relative to the first gene's start codon

Regulated operons:
- manR. Site: TTTTTCCGGAAGCTTCGGTAAAA at -136 (score 6.6). Genes: manR (BSU12000): transcriptional antiterminator.
- manP-manA. Site: TATTACCGGAACCTATGGTAAAA at -100 (score 7.7). Genes: manP (BSU12010): PTS system, mannose-specific IIB component (EC 2.7.1.69) / PTS system, mannose-specific IIC component (EC 2.7.1.69) / PTS system, mannose-specific IIA component (EC 2.7.1.69); manA (BSU12020): Mannose-6-phosphate isomerase (EC 5.3.1.8).
